benzoquinone imine and acylglucuronide metabolites leads to Increase, Mitochondrial dysfunction
Key event relationship 3151, AOP-Wiki
Upstream event: benzoquinone imine and acylglucuronide metabolites
Downstream event: Increase, Mitochondrial dysfunction

Part of:
- Immune mediated hepatitis (AOP 362)